Complex: PFKL-PFKM-PFKP complex
Species: Bos taurus
Database: CORUM
Description: PFK was consisted of C-, M- and L-type subunits. Densitometrically, the relative amounts of subunits(C: M : L) in the purified PFK was 1: 1: 2 (PMID:1386580)
Synonyms: 6-phosphofructokinase complex
Functions: 6-phosphofructokinase activity; canonical glycolysis; fructose 1,6-bisphosphate metabolic process; fructose 6-phosphate metabolic process
Cell line: Parotid gland
Purification: molecular sieving
Reference: PMID 1386580

Subunits (3):
- PFKM (phosphofructokinase, muscle): ATP-dependent 6-phosphofructokinase, muscle type
- PFKL (phosphofructokinase, liver type): ATP-dependent 6-phosphofructokinase, liver type
- PFKP (phosphofructokinase, platelet): ATP-dependent 6-phosphofructokinase
